JAK/STAT cell signaling pathwayThe binding of cytokines to their receptors activates JAK kinases, which phosphorylate STAT transcription factors
Translational drugs targeting cancer stem cells in triple-negative breast cancer. Felipe P. de Oliveira, et al. Mol Ther Oncol. 2025 Sep 18;33(3). PMC12269295, F7

JAK/STAT cell signaling pathwayThe binding of cytokines to their receptors activates JAK kinases, which phosphorylate STAT transcription factors. After being phosphorylated, STATs dimerize and migrate to the nucleus, where they regulate the expression of genes related to intolerance, differentiation, and the immune response
